8,9-epoxyeicosatrienoic acid
Rattus norvegicus, Comparative Toxicogenomics Database, MeSH C050715

Effects on cell and tissue processes:
- 8,9-epoxyeicosatrienoic acid results in increased negative regulation of vasoconstriction, in Arteries (PMID 21398593)
